Organism: Homo sapiens
Category: Drug Action

Compounds and other labels in the diagram
Azatadine

Pathway: Azatadine Drug Metabolism Action Pathway (PW144831)